Target: SIRPA (CD172a)
Class: protein
Family: CD molecules; Signal regulatory proteins
Genes: human SIRPA; mouse Sirpa; rat Sirpa

Ligands:
1. Endogenous: thrombospondin 1 [THBS1] (binding; human)